Cell wall synthesis (part 1 of 2)

Organism: Bacillus subtilis 168
Source: SubtiWiki functional category

Genes and their functions (part 1 of 2):
- alr (BSU_04640): peptidoglycan biosynthesis
   product: alanine racemase
   EC: 5.1.1.1
   reaction: L-alanine => D-alanine (according to UniProt)
   essential: yes
- amj (BSU_04230): export of lipid II
   product: lipid II flippase
   localization: cell membrane (according to UniProt)
- asd (BSU_16750): biosynthesis of threonine, lysine, dipicolic acid, peptidoglycan
   product: aspartate-semialdehyde dehydrogenase
   EC: 1.2.1.11
   reaction: L-aspartate 4-semialdehyde + NADP+ + phosphate => 4-phospho-L-aspartate + H+ + NADPH (according to UniProt)
   modification: phosphorylation on Ser-98 AND Tyr-146 [PMID 17218307]
   essential: yes
- dapA (BSU_16770): biosynthesis of lysine and peptidoglycan
   product: dihydrodipicolinate synthase
   EC: 4.2.1.52
   reaction: L-aspartate 4-semialdehyde + pyruvate => (2S,4S)-4-hydroxy-2,3,4,5-tetrahydrodipicolinate + H+ + H2O (according to UniProt)
   localization: cytoplasm (according to Swiss-Prot)
   essential: yes
- dapB (BSU_22490): biosynthesis of lysine and peptidoglycan
   product: dihydrodipicolinate reductase (NADPH)
   EC: 1.3.1.26
   reaction: (S)-2,3,4,5-tetrahydrodipicolinate + H2O + NAD+ => (2S,4S)-4-hydroxy-2,3,4,5-tetrahydrodipicolinate + H+ + NADH (according to UniProt); (S)-2,3,4,5-tetrahydrodipicolinate + H2O + NADP+ => (2S,4S)-4-hydroxy-2,3,4,5-tetrahydrodipicolinate + H+ + NADPH (according to UniProt)
   cofactors: NADP+
   essential: yes
- dapF (BSU_32170): biosynthesis of lysine and peptidoglycan
   product: diaminopimelate epimerase
   EC: 5.1.1.7
   reaction: LL-2,6-diaminoheptanedioate => meso-2,6-diaminopimelate (according to UniProt)
   localization: cytoplasm (according to Swiss-Prot)
   essential: yes
- dapG (BSU_16760): biosynthesis of lysine and peptidoglycan
   product: aspartokinase I (alpha and beta subunits)
   EC: 2.7.2.4
   reaction: ATP + L-aspartate => 4-phospho-L-aspartate + ADP (according to UniProt)
   effectors: inhibited by diaminopimelic acid [PMID 2152900]
   essential: yes
- dat (BSU_09670): peptidoglycan precursor biosynthesis
   product: D-alanine aminotransferase
   EC: 2.6.1.21
   reaction: 2-oxoglutarate + D-alanine => D-glutamate + pyruvate (according to UniProt)
   cofactors: PLP (according to UniProt)
- ddl (BSU_04560): peptidoglycan precursor biosynthesis
   product: D-alanine-D-alanine ligase
   EC: 6.3.2.4
   reaction: ATP + 2 D-alanine => ADP + phosphate + D-alanyl-D-alanine (according to UniProt)
   localization: cytoplasm (according to Swiss-Prot)
   essential: yes
- gcaD (BSU_00500): cell wall metabolism
   product: bifunctional N-acetylglucosamine-1-phosphate
   EC: 2.7.7.23
   reaction: acetyl-CoA + α-D-glucosamine 1-phosphate => CoA + H+ + N-acetyl-α-D-glucosamine 1-phosphate (according to UniProt); H+ + N-acetyl-α-D-glucosamine 1-phosphate + UTP => diphosphate + UDP-N-acetyl-α-D-glucosamine (according to UniProt)
   localization: cytoplasm (according to Swiss-Prot)
   essential: yes
- glmM (BSU_01770): cell wall synthesis, control of c-di-AMP synthesis
   product: phosphoglucosamine mutase, required for cell wall synthesis
   EC: 5.4.2.10
   reaction: D-glucosamine 6-phosphate => α-D-glucosamine 1-phosphate (according to UniProt); inhibition of cdaA activity ([PMID 34678313]) under conditions of osmotic stress (demonstrated in L. monocytogenes ) [PMID 32250026]
   modification: phosphorylation on Ser-100 [PMID 17218307, 17726680, 20097688], this is an autophosphorylation [PMID 20097688]
   essential: yes
- glmR (BSU_34760): regulation of carbon partitioning between central metabolism and peptidoglycan biosynthesis, localization of PBP1
   product: activator of glmS activity
   reaction: GlcNAc-1P + UTP => UDP-N-acetylglucosamine [PMID 36939339]; stimulates glmS activity to facilitate the diversion of carbon from fructose-6-phosphate to peptidoglycan synthesis [PMID 32994436, 30248093]; interacts with yvcJ to facilitate genetic transformation [PMID 32994436]
   effectors: binds UDP-GlcNAc [PMID 28646159], this prevents the interaction with glmS and stimulates interaction with yvcJ [PMID 32994436, 30248093]
   localization: localized as a helical-like pattern [PMID 25012659, 21320184]
- glmS (BSU_01780): cell wall synthesis
   product: glutamine-fructose-6-phosphate transaminase
   EC: 2.6.1.16
   reaction: D-fructose-6-phosphate + L-glutamine => D-glucosamine-6-phosphate + L-glutamate (according to UniProt)
   effectors: activity is stimulated by interaction with  glmR [PMID 32994436, 30248093]
   localization: cytoplasm (according to Swiss-Prot)
   essential: yes
- ldcB (BSU_19620): cell wall synthesis
   product: LD-carboxypeptidase
   reaction: trimming of cell wall peptides (tetrapeptides to tripeptides) wit concomitant release of D-ala [PMID 24909784]
   cofactors: Zn2+ [PMID 24909784]
   localization: extracellular (signal peptide) [PMID 18957862]
- ldt (BSU_14040): cell wall biosynthesis
   product: L,D-transpeptidase
   localization: spore wall (according to Swiss-Prot)
- mraY (BSU_15190): peptidoglycan precursor biosynthesis
   product: phospho-N-acetylmuramoyl-pentapeptide-transferase (meso-2,6-diaminopimelate)
   EC: 2.7.8.13
   reaction: di-trans,octa-cis-undecaprenyl phosphate + UDP-N-acetyl-α-D-muramoyl-L-alanyl-γ-D-glutamyl-L-lysyl-D-alanyl-D-alanine => Mur2Ac(oyl-L-Ala-γ-D-Glu-L-Lys-D-Ala-D-Ala)-diphospho-di-trans,octa-cis-undecaprenol + UMP (according to UniProt)
   localization: cell membrane (according to UniProt); forms banded patterns along the length of the cell, this pattern formation depends on mreB [PMID 20233306]
   essential: yes
- murAA (BSU_36760): peptidoglycan precursor biosynthesis
   product: UDP-N-acetylglucosamine 1-carboxyvinyltransferase
   EC: 2.5.1.7
   reaction: phosphoenolpyruvate + UDP-N-acetyl-α-D-glucosamine => phosphate + UDP-N-acetyl-3-O-(1-carboxyvinyl)-α-D-glucosamine (according to UniProt)
   localization: cytoplasm (according to Swiss-Prot); division septa [PMID 36649910]
   essential: yes
- murAB (BSU_37100): peptidoglycan precursor biosynthesis
   product: UDP-N-acetylglucosamine 1-carboxyvinyltransferase
   EC: 2.5.1.7
   reaction: phosphoenolpyruvate + UDP-N-acetyl-α-D-glucosamine => phosphate + UDP-N-acetyl-3-O-(1-carboxyvinyl)-α-D-glucosamine(according to UniProt)
   localization: cytoplasm (according to Swiss-Prot)
- murB (BSU_15230): peptidoglycan precursor biosynthesis
   product: UDP-N-acetylenolpyruvoylglucosamine reductase
   EC: 1.1.1.158
   reaction: NADP+ + UDP-N-acetyl-α-D-muramate => H+ + NADPH + UDP-N-acetyl-3-O-(1-carboxyvinyl)-α-D-glucosamine (according to UniProt)
   cofactors: FAD (according to UniProt)
   localization: forms banded patterns along the length of the cell, this pattern formation depends on mreB [PMID 20233306]
   essential: yes
- murC (BSU_29790): peptidoglycan precursor biosynthesis
   product: UDP-N-acetylmuramoyl-L-alanine synthetase
   EC: 6.3.2.8
   reaction: ATP + L-alanine + UDP-N-acetyl-α-D-muramate => ADP + H+ + phosphate + UDP-N-acetyl-α-D-muramoyl-L-alanine (according to UniProt)
   localization: cytoplasm (Homogeneous) [PMID 16479537]; forms banded patterns along the length of the cell, this pattern formation depends on mreB [PMID 20233306]
   essential: yes
- murD (BSU_15200): peptidoglycan precursor biosynthesis
   product: UDP-N-acetylmuramoyl-L-alanyl-D-glutamate synthetase
   EC: 6.3.2.9
   reaction: ATP + D-glutamate + UDP-N-acetyl-α-D-muramoyl-L-alanine => ADP + H+ + phosphate + UDP-N-acetyl-α-D-muramoyl-L-alanyl-D-glutamate (according to UniProt)
   localization: cytoplasm (according to Swiss-Prot)
   essential: yes
- murE (BSU_15180): peptidoglycan precursor biosynthesis
   product: UDP-N-acetylmuramoyl-L-alanyl-D-glutamyl-meso-2,6-diaminopimelate synthetase
   EC: 6.3.2.13
   reaction: ATP + meso-2,6-diaminopimelate + UDP-N-acetyl-α-D-muramoyl-L-alanyl-D-glutamate => ADP + H+ + phosphate + UDP-N-acetyl-α-D-muramoyl-L-alanyl-γ-D-glutamyl-meso-diaminopimelate (according to UniProt)
   localization: forms banded patterns along the length of the cell, this pattern formation depends on mreB [PMID 20233306]
   essential: yes
- murF (BSU_04570): peptidoglycan precursor biosynthesis
   product: UDP-N-acetylmuramoyl-L-alanyl-D-glutamyl-meso-2,6- diaminopimeloyl-D-alanyl-D-alanine synthetase
   EC: 6.3.2.10
   reaction: ATP + D-alanyl-D-alanine + UDP-N-acetyl-α-D-muramoyl-L-alanyl-γ-D-glutamyl-L-lysine => ADP + H+ + phosphate + UDP-N-acetyl-α-D-muramoyl-L-alanyl-γ-D-glutamyl-L-lysyl-D-alanyl-D-alanine (according to UniProt)
   localization: cytoplasm (according to Swiss-Prot); forms banded patterns along the length of the cell, this pattern formation depends on mreB [PMID 20233306]
   essential: yes
- murG (BSU_15220): peptidoglycan precursor biosynthesis
   product: UDP-N-acetylglucosamine-N-acetylmuramyl-(pentapeptide)pyrophosphoryl-undecaprenol N-acetylglucosamine transferase
   EC: 2.4.1.227
   reaction: converts lipid I to lipid II by attaching GlcNAc to the bactoprenol carrier-conjugated UDP-N-acetylmuramic acid (UDP-MurNAc) pentapeptide molecule; Mur2Ac(oyl-L-Ala-γ-D-Glu-L-Lys-D-Ala-D-Ala)-diphospho-di-trans,octa-cis-undecaprenol + UDP-N-acetyl-α-D-glucosamine => β-D-GlcNAc-(1→4)-Mur2Ac(oyl-L-Ala-γ-D-Glu-L-Lys-D-Ala-D-Ala)-diphospho-di-trans,octa-cis-undecaprenol + H+ + UDP (according to UniProt)
   effectors: activity during sporulation is stimulated by spoVK [PMID 39405354]
   localization: peripheral membrane protein [PMID 24706874]; associates with membrane areas of increased fluidity [PMID 27791134]; in the presence of daptomycin, MurG delocalizes from the membrane to the cytoplasm [PMID 27791134]; forms banded patterns along the length of the cell, this pattern formation depends on mreB [PMID 17880425]; division septa [PMID 36649910]
   essential: yes
- murJ (BSU_30050): export of lipid II
   product: lipid II flippase
   localization: cell membrane (according to UniProt)
- patA (BSU_14000): biosynthesis of lysine and peptidoglycan
   product: aminotransferase
   EC: 2.6.1.-
   reaction: N-acetyl-2-amino-6-ketopimelate - N-acetyl-L,L-2,6-diaminopimelate [PMID 24261876]; 2-oxoglutarate + N-acetyl-LL-2,6-diaminoheptanedioate => L-2-acetamido-6-oxoheptanedioate + L-glutamate (according to UniProt)
   cofactors: PLP
   localization: cytoplasm (according to Swiss-Prot)
   essential: yes
- pgcA (BSU_09310): interconversion of glucose 6-phosphate and alpha-glucose 1-phosphate
   product: alpha-phosphoglucomutase
   EC: 5.4.2.2
   reaction: α-D-glucose 1-phosphate => α-D-glucose 6-phosphate (according to UniProt); D-glucosamine 6-phosphate => α-D-glucosamine 1-phosphate (secondary activity, this activity is increased by a G47S mutation) [PMID 31589605]
   modification: phosphorylated on ser/ thr/ tyr [PMID 16493705], [PMID 17726680]
- racE (BSU_28390): peptidoglycan precursor biosynthesis
   product: glutamate racemase
   EC: 5.1.1.3
   reaction: L-glutamate => D-glutamate (according to UniProt)
   essential: yes
- spoVB (BSU_27670): spore cortex peptidoglycan synthesis
   product: sporulation-specific MurJ family lipid II flippase
   localization: cell membrane (according to UniProt)
- spoVE (BSU_15210): spore cortex peptidoglycan synthesis
   product: SEDS family peptidoglycan glycosyltransferase
   localization: integral membrane protein, forespore [PMID 17981970]
- uptA (BSU_18190): recycling of undecaprenyl phosphate for peptidoglycan and teichoic acid biosynthesis
   product: undecaprenyl phosphate transporter A
   reaction: flips surface-exposed undecaprenyl phosphate to the cytoplasmic side [PMID 36450357]
   localization: cell membrane [PMID 36450357]
- walJ (BSU_40370): coordination of cell division with DNA replication
   product: 5'-3' double-stranded DNA exonuclease
   EC: 3.-.-.-
   reaction: 5'-3' exonuclease activity at the 5' termini and at nicks of double-stranded DNA [PMID 23491602]; the enzymatic activity of WalJ directly or indirectly affects cell wall metabolism and is required for accurate coordination of cell division with DNA replication [PMID 21169496]
   cofactors: Mn(II) [PMID 23491602]
- yabM (BSU_00570): alternate pathway for peptidoglycan strand synthesis
   reaction: may function in a previously observed alternate pathway for peptidoglycan strand synthesis [PMID 19648239]
   localization: cell membrane (according to UniProt)
- yciB (BSU_03350): unknown
   product: putative L,D-transpeptidase
   localization: lipoprotein, cell membrane at the cell poles [PMID 20013255]
- ykuQ (BSU_14180): biosynthesis of lysine and peptidoglycan
   product: tetrahydrodipicolinate acetylase
   EC: 2.3.1.89
   reaction: (S)-2,3,4,5-tetrahydrodipicolinate + acetyl-CoA + H2O => CoA + L-2-acetamido-6-oxoheptanedioate (according to UniProt)
   essential: yes
- ykuR (BSU_14190): biosynthesis of lysine and peptidoglycan
   product: N-acetyl-diaminopimelate deacetylase
   EC: 3.5.1.47
   reaction: N-acetyl-LL-2,6-diaminopimelate + H2O -→ acetate + LL-2,6-diaminopimelate [PMID 24261876]
   localization: forms uniformly distributed foci in the cytoplasm [PMID 24261876]
   essential: yes
- ylmD (BSU_15370): quality control to maintain composition and integrity of peptidoglycan
   product: peptidoglycan-editing factor
- yrpC (BSU_26810): peptidoglycan precursor biosynthesis
   product: glutamate racemase
   EC: 5.1.1.3
   reaction: L-glutamate => D-glutamate (according to UniProt)
- cwlO (BSU_34800): cell wall synthesis, cell elongation
   product: endopeptidase-type autolysin
   reaction: cleaves the peptide bond between D-Glu (position 2 in the peptioglycan peptide) and m-diamino pimelic acid (position 3) [PMID 18266855]; degradation of gamma-polyglutamic acid [PMID 29458655]
   effectors: cwlO requires activation by ftsE-ftsX [PMID 23869552, 23855774]; activity requires functional mbl [PMID 23869552]; both enzymatic activities are inhibited by interaction with iseA [PMID 29458655]
   localization: extracellular (signal peptide) [PMID 18957862]; localizes to the outer lateral sidewall of the cell (via the N-terminal domain) [PMID 22139507]; cell membrane in a ftsX-dependent manner [PMID 23869552]
- ftsE (BSU_35260): control of cell wall synthesis
   product: ABC transporter (ATP-binding protein)
   reaction: necessary for the autolysin activity of cwlO [PMID 23855774]
   localization: membrane associated (via ftsX) [PMID 18573177]
- ftsX (BSU_35250): control of cell wall synthesis
   product: ABC transporter (membrane protein)
   reaction: necessary for the autolysin activity of cwlO [PMID 23855774]
   localization: cell membrane [PMID 23869552]
- lytE (BSU_09420): major autolysin, cell elongation and separation
   product: cell wall hydrolase (major autolysin),endopeptidase-type autolysin
   EC: 3.4.-.-
   reaction: cleaves the peptide bond between D-Glu (position 2 in the peptioglycan peptide) and m-diamino pimelic acid (position 3) [PMID 18266855]; degradation of gamma-polyglutamic acid [PMID 29458655]
   effectors: activity requires functional mreB and mreBH [PMID 23869552, 16950129]; both enzymatic activities are inhibited by interaction with iseA [PMID 29458655]; activity is inhibited by Mg2+ [PMID 35064120]
   localization: binds the cell wall [PMID 21261835]; localizes to cell septa, poles and lateral sidewall of the cell (via the N-terminal domain) [PMID 22139507]; localization to lateral cell wall depends on the interaction with mreBH [PMID 23869552]
- csbB (BSU_08600): lipoteichoic acid glycosylation , survival of stress conditions
   product: lipoteichoic acid glycosyltransferase
   localization: cell membrane (according to Swiss-Prot)
- dgkA (BSU_25310): cell wall biosynthesis
   product: undecaprenol kinase
   EC: 2.7.1.107
   reaction: ATP + di-trans,octa-cis-undecaprenol => ADP + di-trans,octa-cis-undecaprenyl phosphate + H+ (according to UniProt)
   localization: cell membrane at the septum [PMID 15743965]
- dgkB (BSU_06720): biosynthesis of lipoteichoic acid
   product: diacylglycerol kinase
   EC: 2.7.1.107
   reaction: 1,2-diacyl-sn-glycerol + ATP => 1,2-diacyl-sn-glycero-3-phosphate + ADP + H+ (according to UniProt)
- ltaS (BSU_07710): biosynthesis of lipoteichoic acid
   product: major lipoteichoic acid synthase
   EC: 2.7.8.-
   cofactors: Mn(2+) [PMID 37794032]
   modification: phosphorylated on Thr-297 [PMID 19229300]; can be phosphorylated by prkC in vitro [PMID 30478337]
   localization: cell membrane, at the septum of the cell [PMID 15743965]; extracellular (signal peptide) [PMID 18957862]
- yfhO (BSU_08610): lipoteichoic acid glycosylation
   product: glycosyltransferase
   reaction: moves GlcNAc sugar moieties from a C55-P intermediate onto the lipoteichoic acid backbone on the outside of the cell [PMID 29343515]
   localization: cell membrane, with large extracellular loop [PMID 29343515]
- yfnI (BSU_07260): biosynthesis of lipoteichoic acid
   product: minor lipoteichoic acid synthetase
   modification: phosphorylation on (Thr-311 OR Ser-312) [PMID 17218307]; can be phosphorylated by prkC on Thr-297 in vitro [PMID 30478337]
   localization: extracellular (signal peptide) [PMID 18957862]
- yqgS (BSU_24840): biosynthesis of lipoteichoic acid
   product: minor lipoteichoic acid synthase
   modification: can be phosphorylated by prkC in vitro [PMID 30478337]
   localization: localizes to the division septum [PMID 19229300]
- yvgJ (BSU_33360): biosynthesis of lipoteichoic acid
   product: lipoteichoic acid synthesis primase
   modification: can be phosphorylated by prkC in vitro [PMID 30478337]
   localization: cell membrane (according to UniProt)
- dltA (BSU_38500): biosynthesis of teichoic acid
   product: D-alanyl-D-alanine carrier protein ligase
   EC: 6.1.1.13
   reaction: ATP + D-alanine + holo-dltC => AMP + D-alanyl-dltC + diphosphate (according to UniProt) [PMID 37308592]
   localization: cytoplasm (according to UniProt)
- dltB (BSU_38510): biosynthesis of teichoic acid
   product: D-alanine transfer from dltC to undecaprenol-phosphate
   localization: cytoplasma membrane [PMID 30283133]
- dltC (BSU_38520): biosynthesis of teichoic acid
   product: D-alanine carrier protein
   EC: 6.1.1.13
   reaction: receives D-alanine from dltA [PMID 37308592]
   modification: modified with the 4-phosphopantetheine (Ppant) group at Ser35, by acpS [PMID 30283133], then further modified with a d-alanyl group by dltA, through a thioester bond [PMID 30283133]
   localization: cytoplasm (according to UniProt)
- dltD (BSU_38530): biosynthesis of teichoic acid
   product: D-alanine transfer from undecaprenol-phosphate to the poly(glycerophosphate) chain
   localization: cell membrane (according to UniProt)
- dltE (BSU_38540): biosynthesis of teichoic acid
   product: D-alanine transfer from undecaprenol-phosphate to the poly(glycerophosphate) chain
   localization: cytoplasm (according to UniProt)
- dltX (BSU_38499): D-alanylation of lipoteichoic acid
   product: membrane microprotein
   reaction: interacts with both dltB and dltD and facilitates the interaction between those proteins [PMID 37308592]; involved in D-alanine transfer from dltB to dltD [PMID 37308592]
   localization: cell membrane (according to UniProt)

Parent categories: Cellular processes > Cell envelope and cell division

Sub-categories: Autolytic activity required for peptidoglycan synthesis (cell elongation); Biosynthesis of lipoteichoic acid; Biosynthesis of teichoic acid; Biosynthesis of teichuronic acid; Export of anionic polymers and attachment to peptidoglycan; Penicillin-binding proteins; Biosynthesis of the carrier lipid undecaprenylphosphate; Biosynthesis of peptidoglycan
